Selenocysteinyl-tRNA(Sec) biosynthesis in Vesicomyosocius okutanii subsp. Calyptogena okutanii (strain HA)

Class: Aminoacyl-tRNA biosynthesis

Sub-pathway: L-seryl-tRNA(Sec) from L-serine and tRNA(Sec)
Step 1 of 1: Serine--tRNA ligase, gene serS (COSY_0904), UniProt A5CVL9, EC 6.1.1.11
  tRNA(Ser) + L-serine + ATP = L-seryl-tRNA(Ser) + AMP + diphosphate + H(+) [RHEA:12292]
  tRNA(Sec) + L-serine + ATP = L-seryl-tRNA(Sec) + AMP + diphosphate + H(+) [RHEA:42580]
  Location: Cytoplasm
  Function: Catalyzes the attachment of serine to tRNA(Ser). Is also able to aminoacylate tRNA(Sec) with serine, to form the misacylated tRNA L-seryl-tRNA(Sec), which will be further converted into selenocysteinyl-tRNA(Sec).
  Evidence for the pathway: by sequence model
